MNXR134950: 13-methyl-tetra-decanoyl-ACP:[acyl-carrier-protein] transferase

Reaction: fa3coa (MNXM5744) + ACP (MNXM740696) = 13-methyl-tetra-decanoyl-ACP (MNXM6644) + CoA (MNXM727276)
Not balanced or not checked.
Compounds:
- fa3coa (MNXM5744; seedM:cpd11437)
- ACP (MNXM740696; seedM:cpd11493)
- 13-methyl-tetra-decanoyl-ACP (MNXM6644; seedM:cpd11540)
- CoA (MNXM727276; chebi:57287), C21H32N7O16P3S, charge -4, SMILES CC(C)(COP(=O)([O-])OP(=O)([O-])OC[C@H]1O[C@@H](N2C=NC3=C2N=CN=C3N)[C@H](O)[C@@H]1OP(=O)([O-])[O-])[C@@H](O)C(=O)NCCC(=O)NCCS
EC numbers: 2.3.1.0

The same reaction in each source database:
- ModelSEED rxn05453 (13-methyl-tetra-decanoyl-ACP:[acyl-carrier-protein] transferase): CoA + 2 H+ + 13-methyl-tetra-decanoyl-ACP = fa3coa + ACP
